Pathway figure: Schematic diagram displays the function of FLJ in CRPC
Paper: A novel lncRNA FLJ promotes castration resistance in prostate cancer through AR mediated autophagy. Yingying Wu, et al. J Transl Med. 2025;23(NA). PMC11874752, F8
Text mining of the figure suggests these Homo sapiens genes: AR, ATG4D, ATG4B, ULK1, ULK2

Caption: Schematic diagram displays the function of FLJ in CRPC. Elevated androgen receptor (AR) levels in castration-resistant prostate cancer (CRPC) stimulate the expression of a novel long non-coding RNA FLJ. FLJ inhibits AR translocation to the nucleus, disrupting the conventional androgen-dependent survival pathway. Concurrently, FLJ stabilizes AR protein in the cytoplasm by preventing its degradation. Additionally, FLJ induces autophagy through AR-mediated low-dose androgen stimulation, promoting CRPC cell proliferation and re-sensitizing these cells to castration-mimetic conditions and anti-androgen therapies in vitro
